Biosynthesis of Rubrinodin in Rubrivivax sp. ICH-3

Organism: Rubrivivax sp. ICH-3 (NCBI taxon 2499835)
Biosynthetic class: ribosomal, RiPP (RiPP type Lasso peptide)
Locus: RVT50611.1, positions 311922-334529. Evidence linking the locus to the compound: Heterologous expression [doi:10.1021/acs.biochem.2c00029]
Annotation: completeness complete, quality low, entry retired (validation failed).

Compounds
- Rubrinodin: also called Rubrivimycin; structure evidence: NMR [doi:10.1021/acs.biochem.2c00029]

References: doi:10.1021/acs.biochem.2c00029